# HCRTR1-HTR1A complex

Organism: Homo sapiens
Source: CORUM
Cell line: HEK293 cells
Purification: bioluminescence resonance energy transfer; coimmunoprecipitation
Reference: PMID 35338110

5-hydroxytryptamine 1A receptor (5-HT1AR) and orexin receptor 1 (OX1R) form constitutive heterodimers that induce novel G protein-dependent signaling, and this heterodimerization does not affect recruitment of beta-arrestins to the complex (PMID: 35338110).

Subunits (2):
- HCRTR1 (hypocretin receptor 1): Orexin/Hypocretin receptor type 1
- HTR1A (5-hydroxytryptamine receptor 1A): 5-hydroxytryptamine receptor 1A

Synonyms: OX1R -5-HT1AR complex
Functions: G protein-coupled receptor signaling pathway; serotonin receptor signaling pathway; orexin receptor activity
